Pathway figure: Metabolomic, proteomic and lactylated proteomic analyses indicate lactate plays important roles in maintaining energy and C:N homeostasis in Phaeodactylum tricornutum
Paper: Metabolomic, proteomic and lactylated proteomic analyses indicate lactate plays important roles in maintaining energy and C:N homeostasis in Phaeodactylum tricornutum. Aiyou Huang, et al. Biotechnol Biofuels Bioprod. 2022;15:61. PMC9153171, F7

Caption: Lactylated proteins involved in photosynthesis, glycolysis, Calvin cycle, TCA cycle, pentose phosphate pathway, fatty acid synthesis and oxidation phosphorylation. FBA fructose-bisphosphate aldolase, TPI triosephosphate isomerase, GAPDH glyceraldehyde 3-phosphate dehydrogenase (phosphorylating), GAP d-glyceraldehyde 3-phosphate, PGK phosphoglycerate kinase, BPG 3-phospho-d-glyceroyl phosphate, 3PG 3-phospho-d-glycerate, 2PG phospho-d-glycerate, PGAM 2,3-bisphosphoglycerate-dependent phosphoglycerate mutase, ENO enolase, X5P d-xylulose 5-phosphate, TKL transketolase, E4P d-erythrose 4-phosphate, S7P sedoheptulose 7-phosphate, SBP sedoheptulose 1,7-bisphosphate, PRK phosphoribulokinase, MCOA malonyl-CoA, ACACA acetyl-CoA carboxylase / biotin carboxylase 1, Malonyl-[acp] malonyl-[acyl-carrier protein], FabD [acyl-carrier-protein] S-malonyltransferase, ACSL long-chain acyl-CoA synthetase, FabF 3-oxoacyl-[acyl-carrier-protein] synthase II, FabI enoyl-[acyl-carrier protein] reductase I, CA carbonic anhydrase, AMT ammonium transporter, LHCA light-harvesting complex I chlorophyll a/b binding protein 1, ATPF1A F-type H+/Na+-transporting ATPase subunit alpha, ATPF1B F-type H+/Na+-transporting ATPase subunit beta, ATPF1G F-type H+-transporting ATPase subunit gamma, ATPF0B F-type H+-transporting ATPase subunit b, NUOA NADH-quinone oxidoreductase subunit A, NDUFAB1 NADH dehydrogenase (ubiquinone) 1 alpha/beta subcomplex 1, acyl-carrier protein, ATPF0A F-type H+-transporting ATPase subunit a, PPA inorganic pyrophosphatase, ATPeF0O F-type H + -transporting ATPase subunit O, ATPeV1A V-type H+-transporting ATPase subunit A
